Reaction: Ceramide + Lecithin = Sphingomyelin + 1,2-Diacyl-sn-glycerol
Not balanced or not checked.
Compounds:
- Ceramide (MNXM1105911; seedM:cpd00167), C19H36NO3*, charge 0, SMILES [*]C(=O)N[C@@H](CO)[C@H](O)/C=C/CCCCCCCCCCCCC
- Lecithin (MNXM1107699; seedM:cpd11624), C10H18NO8P*2, charge 0, SMILES [*]C(=O)OCC(COP(=O)([O-])OCC[N+](C)(C)C)OC([*])=O
- Sphingomyelin (MNXM1107931; seedM:cpd00431), C24H48N2O6P*, charge 0, SMILES [*]C(=O)N[C@@H](COP(=O)([O-])OCC[N+](C)(C)C)[C@H](O)/C=C/CCCCCCCCCCCCC
- 1,2-Diacyl-sn-glycerol (MNXM738571; seedM:cpd11423), C5H6O5*2, charge 0, SMILES [*]C(=O)OCC(CO)OC([*])=O

The same reaction in each source database:
- ModelSEED: Ceramide + Lecithin = Sphingomyelin + 1,2-Diacyl-sn-glycerol

Names: ceramide:phosphatidylcholine cholinephosphotransferase; R08969; sphingomyelin synthase
EC numbers: 2.7.8.27 (sphingomyelin synthase)
Source identifiers: ModelSEED rxn14381
MetaNetX MNXR150473
